Lipid IV(A) biosynthesis in Haemophilus ducreyi (strain 35000HP / ATCC 700724)

Class: Glycolipid biosynthesis

Sub-pathway: lipid IV(A) from (3R)-3-hydroxytetradecanoyl-[acyl-carrier-protein] and UDP-N-acetyl-alpha-D-glucosamine
Step 1 of 6: Acyl-[acyl-carrier-protein]--UDP-N-acetylglucosamine O-acyltransferase, gene lpxA (HD_1187), UniProt Q7VM26, EC 2.3.1.129
  a (3R)-hydroxyacyl-[ACP] + UDP-N-acetyl-alpha-D-glucosamine = a UDP-3-O-[(3R)-3-hydroxyacyl]-N-acetyl-alpha-D-glucosamine + holo-[ACP] [RHEA:67812]
  Location: Cytoplasm
  Evidence for the pathway: by sequence model
Step 2 of 6: UDP-3-O-acyl-N-acetylglucosamine deacetylase, gene lpxC (HD_0816), UniProt Q7VMY6, EC 3.5.1.108
  a UDP-3-O-[(3R)-3-hydroxyacyl]-N-acetyl-alpha-D-glucosamine + H2O = a UDP-3-O-[(3R)-3-hydroxyacyl]-alpha-D-glucosamine + acetate [RHEA:67816]
  Cofactors: Zn(2+)
  Evidence for the pathway: by sequence model
Step 4 of 6: UDP-2,3-diacylglucosamine hydrolase, gene lpxH (HD_1938), UniProt Q7VKH0, EC 3.6.1.54
  UDP-2-N,3-O-bis[(3R)-3-hydroxytetradecanoyl]-alpha-D-glucosamine + H2O = 2-N,3-O-bis[(3R)-3-hydroxytetradecanoyl]-alpha-D-glucosaminyl 1-phosphate + UMP + 2 H(+) [RHEA:25213]
  Cofactors: Mn(2+)
  Location: Cell inner membrane; Peripheral membrane protein; Cytoplasmic side
  Evidence for the pathway: by sequence model
Step 6 of 6: Tetraacyldisaccharide 4'-kinase, gene lpxK (HD_0217), UniProt Q7VP80, EC 2.7.1.130
  a lipid A disaccharide + ATP = a lipid IVA + ADP + H(+) [RHEA:67840]
  Function: Transfers the gamma-phosphate of ATP to the 4'-position of a tetraacyldisaccharide 1-phosphate intermediate (termed DS-1-P) to form tetraacyldisaccharide 1,4'-bis-phosphate (lipid IVA).
  Evidence for the pathway: by sequence model
